Possible Homo sapiens genes, matched automatically to the figure's text: ROCK2, ROCK1, RHO, CDH1, ARHGEF2

Caption: A model for the regulation of AJC disassembly in calcium-depleted cells. Depletion of extracellular calcium causes the disruption of homotypic E-cadherin interactions between neighbor cells (). GEF-H1 is activated by unknown signaling molecules either downstream of E-cadherin or by a putative E-cadherin–independent pathway. Activated GEF-H1 stimulates the exchange of ADP to ATP on Rho and thereby activates Rho. In its turn, Rho signals on its downstream kinase ROCK-II, resulting in assembly and contraction of apical acto-myosin rings. The contraction of acto-myosin rings provides the mechanical force for retraction of plasma membranes of adjacent cells resulting in the disassembly of AJC.
Paper: Rho/Rho-associated Kinase-II Signaling Mediates Disassembly of Epithelial Apical Junctions. Stanislav N. Samarin, et al. Mol Biol Cell. 2007 Sep;18(9):3429-3439. PMC1951751, Figure 10
Pathway figure: A model for the regulation of AJC disassembly in calcium-depleted cells
